3,4-Dihydroxyphenylacetic Acid
Mus musculus, Comparative Toxicogenomics Database, MeSH D015102

Interactions in context:
- NOS1 protein affects the reaction [Methamphetamine results in decreased abundance of 3,4-Dihydroxyphenylacetic Acid] (PMID 11085313)
- NR3C1 protein results in increased abundance of 3,4-Dihydroxyphenylacetic Acid (PMID 11226678)
- [PARP1 protein results in increased susceptibility to 1-Methyl-4-phenyl-1,2,3,6-tetrahydropyridine] which results in increased abundance of 3,4-Dihydroxyphenylacetic Acid (PMID 10318960)
- SNCA protein mutant form results in decreased abundance of 3,4-Dihydroxyphenylacetic Acid (PMID 18622040)
- TFAM gene mutant form results in decreased abundance of 3,4-Dihydroxyphenylacetic Acid (PMID 28595911)

Effects on cell and tissue processes:
- [1-Methyl-4-phenyl-1,2,3,6-tetrahydropyridine affects dopamine metabolic process] which results in decreased abundance of 3,4-Dihydroxyphenylacetic Acid, in Corpus Striatum (PMID 33359019)
- [1-Methyl-4-phenyl-1,2,3,6-tetrahydropyridine affects dopamine metabolic process] which results in decreased abundance of 3,4-Dihydroxyphenylacetic Acid, in Substantia Nigra (PMID 38016618)
- [[1-Methyl-4-phenyl-1,2,3,6-tetrahydropyridine affects dopamine metabolic process] which results in decreased abundance of Dopamine metabolite] which results in decreased abundance of 3,4-Dihydroxyphenylacetic Acid, in Corpus Striatum (PMID 33359019)
- [[1-Methyl-4-phenyl-1,2,3,6-tetrahydropyridine co-treated with Probenecid] affects dopamine metabolic process] which results in decreased abundance of 3,4-Dihydroxyphenylacetic Acid, in Corpus Striatum (PMID 28807673)
- [1-Methyl-4-phenyl-1,2,3,6-tetrahydropyridine results in increased dopamine metabolic process] which results in decreased abundance of 3,4-Dihydroxyphenylacetic Acid, in Corpus Striatum (PMID 23943375)
- [1-Methyl-4-phenyl-1,2,3,6-tetrahydropyridine results in increased dopamine metabolic process] which results in decreased abundance of 3,4-Dihydroxyphenylacetic Acid, in Substantia Nigra (PMID 24103762)
- [1-Methyl-4-phenylpyridinium affects dopamine metabolic process] which results in decreased abundance of 3,4-Dihydroxyphenylacetic Acid, in Substantia Nigra (PMID 29566083)
- [Amphetamine affects dopamine metabolic process] which results in decreased abundance of 3,4-Dihydroxyphenylacetic Acid, in Corpus Striatum (PMID 31729632)
- [Amphetamine affects dopamine metabolic process] which results in increased abundance of 3,4-Dihydroxyphenylacetic Acid, in Hippocampus (PMID 31729632)
- baicalein inhibits the reaction [[Rotenone results in decreased dopamine metabolic process] which results in decreased abundance of 3,4-Dihydroxyphenylacetic Acid], in Corpus Striatum (PMID 27425033)
- baicalin inhibits the reaction [[1-Methyl-4-phenyl-1,2,3,6-tetrahydropyridine affects dopamine metabolic process] which results in decreased abundance of 3,4-Dihydroxyphenylacetic Acid], in Substantia Nigra (PMID 38016618)
- coomassie Brilliant Blue inhibits the reaction [[Amphetamine affects dopamine metabolic process] which results in increased abundance of 3,4-Dihydroxyphenylacetic Acid], in Hippocampus (PMID 31729632)
- geraniol inhibits the reaction [[1-Methyl-4-phenyl-1,2,3,6-tetrahydropyridine results in increased dopamine metabolic process] which results in decreased abundance of 3,4-Dihydroxyphenylacetic Acid], in Corpus Striatum (PMID 23943375)
- geraniol inhibits the reaction [[1-Methyl-4-phenyl-1,2,3,6-tetrahydropyridine results in increased dopamine metabolic process] which results in decreased abundance of 3,4-Dihydroxyphenylacetic Acid], in Substantia Nigra (PMID 24103762)
- [Hydrogen Sulfide affects dopamine metabolic process] which results in increased abundance of 3,4-Dihydroxyphenylacetic Acid, in Brain Stem (PMID 36610655)
- [pentabromodiphenyl ether affects dopamine metabolic process] which results in decreased abundance of 3,4-Dihydroxyphenylacetic Acid, in Corpus Striatum (PMID 23287494)
- [Rotenone results in decreased dopamine metabolic process] which results in decreased abundance of 3,4-Dihydroxyphenylacetic Acid, in Corpus Striatum (PMID 27425033)
- [SLC18A2 protein affects dopamine metabolic process] which results in decreased abundance of 3,4-Dihydroxyphenylacetic Acid, in Corpus Striatum (PMID 23287494)
- [1-Methyl-4-phenylpyridinium results in decreased positive regulation of catecholamine secretion] which results in decreased secretion of 3,4-Dihydroxyphenylacetic Acid, in Dopaminergic Neurons, Hybrid Cells (PMID 26056851)
- [Methylmercury Compounds results in decreased positive regulation of catecholamine secretion] which results in decreased secretion of 3,4-Dihydroxyphenylacetic Acid, in Dopaminergic Neurons, Hybrid Cells (PMID 26056851)
- [Methamphetamine results in decreased positive regulation of dopamine metabolic process] which results in decreased abundance of 3,4-Dihydroxyphenylacetic Acid, in Frontal Lobe (PMID 24072398)
- [Methamphetamine results in decreased positive regulation of dopamine metabolic process] which results in decreased abundance of 3,4-Dihydroxyphenylacetic Acid, in Corpus Striatum (PMID 24072398)
- [Methamphetamine results in increased positive regulation of dopamine metabolic process] which results in decreased abundance of 3,4-Dihydroxyphenylacetic Acid, in Corpus Striatum (PMID 26283213)
- 3,4-Dihydroxyphenylacetic Acid results in increased P-type sodium:potassium-exchanging transporter activity, in Brain, Synaptosomes (PMID 36104498)
